Reaction: Cis,cis,cis-10,13,16-docosatrienoyl-CoA (MNXM1102010) + (R)-carnitine (MNXM1105737) = CoA (MNXM727276) + 10Z,13Z,16Z-Docosatrienoylcarnitine (MNXM744524)
Mass and charge balanced.

The same reaction in each source database:
- BiGG: Coenzyme A + 10Z,13Z,16Z-Docosatrienoylcarnitine = L-Carnitine + Cis,cis,cis-10,13,16-docosatrienoyl-CoA

Names: Carnitine O-Palmitoyltransferase; Carnitine O-Acetyltransferase

Source identifiers: BiGG HMR_2774, BiGG HMR_2776
MetaNetX MNXR158602
